A compound

Properties
Formula: C27H46N7O18P3S
Exact mass: 881.1833
Mol weight: 881.68

Reactions
this compound <=> Isocaprenoyl-CoA + H2O (R11076, EC 4.2.1.157)
Isocaproyl-CoA + (R)-2-Hydroxyisocaproate <=> Isocaproate + this compound (R11462, EC 2.8.3.24)

Name of this compound: (R)-2-Hydroxyisocaproyl-CoA
KEGG compound C21089
Also called: (R)-2-Hydroxy-4-methylpentanoyl-CoA

Cross-references
PubChem: 310920470
PDB-CCD: IRC[PDBj]
